Hydroxyl Radical (part 1 of 3)
Homo sapiens, Comparative Toxicogenomics Database, MeSH D017665

Hydroxyl Radical results in decreased degradation of mRNA:
- MSR1 (PMID 9614211)

Interactions in context:
- [[Hydroxyl Radical results in increased oxidation of dimethylselenide] which results in increased expression of ACBD3-AS1 mRNA] which results in increased expression of ACBD3 mRNA (PMID 33656867)
- [Hydroxyl Radical results in increased oxidation of dimethylselenide] which results in increased expression of ACBD3-AS1 mRNA (PMID 33656867)
- [[Hydroxyl Radical results in increased oxidation of dimethylselenide] which results in increased expression of OSGEPL1-AS1 mRNA] which results in increased expression of ANKAR mRNA (PMID 33656867)
- [[Hydroxyl Radical results in increased oxidation of dimethylselenide] which results in increased expression of ARAP1-AS1 mRNA] which results in increased expression of ARAP1 mRNA (PMID 33656867)
- [Hydroxyl Radical results in increased oxidation of dimethylselenide] which results in increased expression of ARAP1-AS1 mRNA (PMID 33656867)
- CAT protein inhibits the reaction [chromium hexavalent ion results in increased chemical synthesis of Hydroxyl Radical] (PMID 11678602)
- CAT protein results in decreased susceptibility to Hydroxyl Radical (PMID 10421593)
- [[Hydroxyl Radical results in increased oxidation of dimethylselenide] which results in increased expression of CATIP-AS1 mRNA] which results in increased expression of CATIP mRNA (PMID 33656867)
- [Hydroxyl Radical results in increased oxidation of dimethylselenide] which results in increased expression of CATIP-AS1 mRNA (PMID 33656867)
- CBLIF protein affects the metabolism of Hydroxyl Radical (PMID 11750760)
- [[Hydroxyl Radical results in increased oxidation of dimethylselenide] which results in increased expression of CCDC183-AS1 mRNA] which results in increased expression of CCDC183 mRNA (PMID 33656867)
- [Hydroxyl Radical results in increased oxidation of dimethylselenide] which results in increased expression of CCDC183-AS1 mRNA (PMID 33656867)
- [[Hydroxyl Radical results in increased oxidation of dimethylselenide] which results in increased expression of DNM1P35 mRNA] which results in increased expression of CIMAP1C mRNA (PMID 33656867)
- [[Hydroxyl Radical results in increased oxidation of dimethylselenide] which results in decreased expression of COL4A2-AS1 mRNA] which results in decreased expression of COL4A2 mRNA (PMID 33656867)
- [Hydroxyl Radical results in increased oxidation of dimethylselenide] which results in decreased expression of COL4A2-AS1 mRNA (PMID 33656867)
- [[Hydroxyl Radical results in increased oxidation of dimethylselenide] which results in decreased expression of CORO1A-AS1 mRNA] which results in decreased expression of CORO1A mRNA (PMID 33656867)
- [Hydroxyl Radical results in increased oxidation of dimethylselenide] which results in decreased expression of CORO1A-AS1 mRNA (PMID 33656867)
- [Hydroxyl Radical results in increased oxidation of dimethylselenide] which results in increased expression of CSRP3-AS1 mRNA (PMID 33656867)
- [[Hydroxyl Radical results in increased oxidation of dimethylselenide] which results in increased expression of CSRP3-AS1 mRNA] which results in increased expression of E2F8 mRNA (PMID 33656867)
- DCXR protein results in increased chemical synthesis of Hydroxyl Radical (PMID 28595002)
- [DCXR protein results in increased metabolism of 9,10-phenanthrenequinone] which results in increased chemical synthesis of Hydroxyl Radical (PMID 28595002)
- [[Hydroxyl Radical results in increased oxidation of dimethylselenide] which results in decreased expression of DDIT4-AS1 mRNA] which results in decreased expression of DDIT4 mRNA (PMID 33656867)
- [Hydroxyl Radical results in increased oxidation of dimethylselenide] which results in decreased expression of DDIT4-AS1 mRNA (PMID 33656867)
- [[Hydroxyl Radical results in increased oxidation of dimethylselenide] which results in increased expression of DDX59-AS1 mRNA] which results in increased expression of DDX59 mRNA (PMID 33656867)
- [Hydroxyl Radical results in increased oxidation of dimethylselenide] which results in increased expression of DDX59-AS1 mRNA (PMID 33656867)
- [[Hydroxyl Radical results in increased oxidation of dimethylselenide] which results in increased expression of DLGAP1-AS2 mRNA] which results in increased expression of DLGAP1 mRNA (PMID 33656867)
- [Hydroxyl Radical results in increased oxidation of dimethylselenide] which results in increased expression of DLGAP1-AS2 mRNA (PMID 33656867)
- [Hydroxyl Radical results in increased oxidation of dimethylselenide] which results in increased expression of DNM1P35 mRNA (PMID 33656867)
- [[Hydroxyl Radical results in increased oxidation of dimethylselenide] which results in increased expression of DNMT3L-AS1 mRNA] which results in increased expression of DNMT3L mRNA (PMID 33656867)
- [Hydroxyl Radical results in increased oxidation of dimethylselenide] which results in increased expression of DNMT3L-AS1 mRNA (PMID 33656867)
- [[Hydroxyl Radical results in increased oxidation of dimethylselenide] which results in increased expression of DNMT3L-AS1 mRNA] which results in increased expression of ICOSLG mRNA (PMID 33656867)
- [[Hydroxyl Radical results in increased oxidation of dimethylselenide] which results in increased expression of LINC02019 mRNA] which results in increased expression of DOCK3 mRNA (PMID 33656867)
- [[Hydroxyl Radical results in increased oxidation of dimethylselenide] which results in decreased expression of TM4SF19-AS1 mRNA] which results in increased expression of DYNLT2B mRNA (PMID 33656867)
- [[Hydroxyl Radical results in increased oxidation of dimethylselenide] which results in increased expression of TNRC6B-DT mRNA] which results in increased expression of FAM83F mRNA (PMID 33656867)
- [[Hydroxyl Radical results in increased oxidation of dimethylselenide] which results in increased expression of FBXW7-AS1 mRNA] which results in increased expression of FBXW7 mRNA (PMID 33656867)
- [Hydroxyl Radical results in increased oxidation of dimethylselenide] which results in increased expression of FBXW7-AS1 mRNA (PMID 33656867)
- [[Hydroxyl Radical results in increased oxidation of dimethylselenide] which results in increased expression of FHAD1-AS1 mRNA] which results in increased expression of FHAD1 mRNA (PMID 33656867)
- [Hydroxyl Radical results in increased oxidation of dimethylselenide] which results in increased expression of FHAD1-AS1 mRNA (PMID 33656867)
- [[Hydroxyl Radical results in increased oxidation of dimethylselenide] which results in decreased expression of FLNB-AS1 mRNA] which results in decreased expression of FLNB mRNA (PMID 33656867)
- [Hydroxyl Radical results in increased oxidation of dimethylselenide] which results in decreased expression of FLNB-AS1 mRNA (PMID 33656867)
- [[Hydroxyl Radical results in increased oxidation of dimethylselenide] which results in increased expression of FLNC-AS1 mRNA] which results in increased expression of FLNC mRNA (PMID 33656867)
- [Hydroxyl Radical results in increased oxidation of dimethylselenide] which results in increased expression of FLNC-AS1 mRNA (PMID 33656867)
- Carbonyl Cyanide p-Trifluoromethoxyphenylhydrazone inhibits the reaction [FMR1 5' UTR mutant form results in increased abundance of Hydroxyl Radical] (PMID 27385396)
- FMR1 5' UTR mutant form results in increased abundance of Hydroxyl Radical (PMID 27385396)
- [[Hydroxyl Radical results in increased oxidation of dimethylselenide] which results in decreased expression of FOXC2-AS1 mRNA] which results in decreased expression of FOXC2 mRNA (PMID 33656867)
- [Hydroxyl Radical results in increased oxidation of dimethylselenide] which results in decreased expression of FOXC2-AS1 mRNA (PMID 33656867)
- [[Hydroxyl Radical results in increased oxidation of dimethylselenide] which results in increased expression of LINC01391 mRNA] which results in increased expression of FOXL2 mRNA (PMID 33656867)
- [[Hydroxyl Radical results in increased oxidation of dimethylselenide] which results in increased expression of GCC2-AS1 mRNA] which results in increased expression of GCC2 mRNA (PMID 33656867)
- [Hydroxyl Radical results in increased oxidation of dimethylselenide] which results in increased expression of GCC2-AS1 mRNA (PMID 33656867)
- [[Hydroxyl Radical results in increased oxidation of dimethylselenide] which results in increased expression of GK-AS1 mRNA] which results in increased expression of GK mRNA (PMID 33656867)
- [[Hydroxyl Radical results in increased oxidation of dimethylselenide] which results in increased expression of GK-IT1 mRNA] which results in increased expression of GK mRNA (PMID 33656867)
- [Hydroxyl Radical results in increased oxidation of dimethylselenide] which results in increased expression of GK-AS1 mRNA (PMID 33656867)
- [Hydroxyl Radical results in increased oxidation of dimethylselenide] which results in increased expression of GK-IT1 mRNA (PMID 33656867)
- [[Hydroxyl Radical results in increased oxidation of dimethylselenide] which results in decreased expression of GSN-AS1 mRNA] which results in decreased expression of GSN mRNA (PMID 33656867)
- [Hydroxyl Radical results in increased oxidation of dimethylselenide] which results in decreased expression of GSN-AS1 mRNA (PMID 33656867)
- [[Hydroxyl Radical results in increased oxidation of dimethylselenide] which results in increased expression of HOXB-AS4 mRNA] which results in increased expression of HOXB9 mRNA (PMID 33656867)
- [Hydroxyl Radical results in increased oxidation of dimethylselenide] which results in increased expression of HOXB-AS4 mRNA (PMID 33656867)
- [[Hydroxyl Radical results in increased oxidation of dimethylselenide] which results in increased expression of HOXC13-AS mRNA] which results in increased expression of HOXC13 mRNA (PMID 33656867)
- [Hydroxyl Radical results in increased oxidation of dimethylselenide] which results in increased expression of HOXC13-AS mRNA (PMID 33656867)
- HRAS protein promotes the reaction [[sodium bichromate results in increased abundance of chromium hexavalent ion] which results in increased abundance of Hydroxyl Radical] (PMID 14971653)
- Oxygen deficiency inhibits the reaction [HRAS protein promotes the reaction [[sodium bichromate results in increased abundance of chromium hexavalent ion] which results in increased abundance of Hydroxyl Radical]] (PMID 14971653)
- [[Hydroxyl Radical results in increased oxidation of dimethylselenide] which results in decreased expression of INSIG1-DT mRNA] which results in decreased expression of INSIG1 mRNA (PMID 33656867)
- [Hydroxyl Radical results in increased oxidation of dimethylselenide] which results in decreased expression of INSIG1-DT mRNA (PMID 33656867)
- [[Hydroxyl Radical results in increased oxidation of dimethylselenide] which results in increased expression of PICART1 mRNA] which results in decreased expression of ITGA3 mRNA (PMID 33656867)
- [[Hydroxyl Radical results in increased oxidation of dimethylselenide] which results in increased expression of KIAA1614-AS1 mRNA] which results in increased expression of KIAA1614 mRNA (PMID 33656867)
- [Hydroxyl Radical results in increased oxidation of dimethylselenide] which results in increased expression of KIAA1614-AS1 mRNA (PMID 33656867)
- [[Hydroxyl Radical results in increased oxidation of dimethylselenide] which results in decreased expression of KRT7-AS mRNA] which results in decreased expression of KRT7 mRNA (PMID 33656867)
- [Hydroxyl Radical results in increased oxidation of dimethylselenide] which results in decreased expression of KRT7-AS mRNA (PMID 33656867)
- [[Hydroxyl Radical results in increased oxidation of dimethylselenide] which results in increased expression of LBX2-AS1 mRNA] which results in increased expression of LBX2 mRNA (PMID 33656867)
- [Hydroxyl Radical results in increased oxidation of dimethylselenide] which results in increased expression of LBX2-AS1 mRNA (PMID 33656867)
- [[Hydroxyl Radical results in increased oxidation of dimethylselenide] which results in increased expression of LBX2-AS1 mRNA] which results in increased expression of TLX2 mRNA (PMID 33656867)
- [[Hydroxyl Radical results in increased oxidation of dimethylselenide] which results in increased expression of LIF-AS1 mRNA] which results in increased expression of LIF mRNA (PMID 33656867)
- [Hydroxyl Radical results in increased oxidation of dimethylselenide] which results in increased expression of LIF-AS1 mRNA (PMID 33656867)
- [Hydroxyl Radical results in increased oxidation of dimethylselenide] which results in increased expression of LINC01391 mRNA (PMID 33656867)
- [Hydroxyl Radical results in increased oxidation of dimethylselenide] which results in increased expression of LINC01786 mRNA (PMID 33656867)
- [[Hydroxyl Radical results in increased oxidation of dimethylselenide] which results in increased expression of LINC01786 mRNA] which results in increased expression of SCNN1D mRNA (PMID 33656867)
- [Hydroxyl Radical results in increased oxidation of dimethylselenide] which results in increased expression of LINC02019 mRNA (PMID 33656867)
- [Superoxides co-treated with Hydroxyl Radical] results in increased oxidation of LPA protein (PMID 11681624)
- [[Superoxides co-treated with Hydroxyl Radical] results in increased oxidation of LPA protein] which results in decreased secretion of SERPINE1 protein (PMID 11681624)
- [[Hydroxyl Radical results in increased oxidation of dimethylselenide] which results in increased expression of MMEL1-AS1 mRNA] which results in decreased expression of MMEL1 mRNA (PMID 33656867)
- [[MT3 protein binds to Zinc] which co-treated with Ascorbic Acid] inhibits the reaction [Copper results in increased chemical synthesis of Hydroxyl Radical] (PMID 17389590)
- [[Hydroxyl Radical results in increased oxidation of dimethylselenide] which results in increased expression of NGFR-AS1 mRNA] which results in increased expression of NGFR mRNA (PMID 33656867)
- [Hydroxyl Radical results in increased oxidation of dimethylselenide] which results in increased expression of NGFR-AS1 mRNA (PMID 33656867)
- [[Hydroxyl Radical results in increased oxidation of dimethylselenide] which results in decreased expression of NUCB1-AS1 mRNA] which results in decreased expression of NUCB1 mRNA (PMID 33656867)
- [Hydroxyl Radical results in increased oxidation of dimethylselenide] which results in decreased expression of NUCB1-AS1 mRNA (PMID 33656867)
- [[Hydroxyl Radical results in increased oxidation of dimethylselenide] which results in increased expression of OSGEPL1-AS1 mRNA] which results in decreased expression of OSGEPL1 mRNA (PMID 33656867)
- [Hydroxyl Radical results in increased oxidation of dimethylselenide] which results in increased expression of OSGEPL1-AS1 mRNA (PMID 33656867)
- [[Hydroxyl Radical results in increased oxidation of dimethylselenide] which results in decreased expression of PIWIL2-DT mRNA] which results in increased expression of PIWIL2 mRNA (PMID 33656867)
- [Hydroxyl Radical results in increased oxidation of dimethylselenide] which results in decreased expression of PIWIL2-DT mRNA (PMID 33656867)
- [[Hydroxyl Radical results in increased oxidation of dimethylselenide] which results in increased expression of PLA2G4E-AS1 mRNA] which results in increased expression of PLA2G4E mRNA (PMID 33656867)
- [Hydroxyl Radical results in increased oxidation of dimethylselenide] which results in increased expression of PLA2G4E-AS1 mRNA (PMID 33656867)
- [[Hydroxyl Radical results in increased oxidation of dimethylselenide] which results in increased expression of PLCL2-AS1 mRNA] which results in increased expression of PLCL2 mRNA (PMID 33656867)
- [Hydroxyl Radical results in increased oxidation of dimethylselenide] which results in increased expression of PLCL2-AS1 mRNA (PMID 33656867)
- [[Hydroxyl Radical results in increased oxidation of dimethylselenide] which results in increased expression of POLH-AS1 mRNA] which results in increased expression of POLH mRNA (PMID 33656867)
- [Hydroxyl Radical results in increased oxidation of dimethylselenide] which results in increased expression of POLH-AS1 mRNA (PMID 33656867)
- [[Iron co-treated with POR protein] results in increased metabolism of Diquat] which results in increased abundance of Hydroxyl Radical (PMID 21215309)
- [[Iron co-treated with POR protein] results in increased metabolism of Paraquat] which results in increased abundance of Hydroxyl Radical (PMID 21215309)
- [POR protein results in increased metabolism of Diquat] which results in increased abundance of Hydroxyl Radical (PMID 21215309)
- [[Hydroxyl Radical results in increased oxidation of dimethylselenide] which results in increased expression of PRICKLE2-AS1 mRNA] which results in increased expression of PRICKLE2 mRNA (PMID 33656867)
- [[Hydroxyl Radical results in increased oxidation of dimethylselenide] which results in increased expression of PRICKLE2-AS3 mRNA] which results in increased expression of PRICKLE2 mRNA (PMID 33656867)
- [Hydroxyl Radical results in increased oxidation of dimethylselenide] which results in increased expression of PRICKLE2-AS1 mRNA (PMID 33656867)
- [Hydroxyl Radical results in increased oxidation of dimethylselenide] which results in increased expression of PRICKLE2-AS3 mRNA (PMID 33656867)
- [[Hydroxyl Radical results in increased oxidation of dimethylselenide] which results in decreased expression of SH3RF3-AS1 mRNA] which results in decreased expression of SH3RF3 mRNA (PMID 33656867)
- [Hydroxyl Radical results in increased oxidation of dimethylselenide] which results in decreased expression of SH3RF3-AS1 mRNA (PMID 33656867)
- [[Hydroxyl Radical results in increased oxidation of dimethylselenide] which results in increased expression of SMAD5-AS1 mRNA] which results in increased expression of SMAD5 mRNA (PMID 33656867)
- [Hydroxyl Radical results in increased oxidation of dimethylselenide] which results in increased expression of SMAD5-AS1 mRNA (PMID 33656867)
- [[Hydroxyl Radical results in increased oxidation of dimethylselenide] which results in increased expression of SYP-AS1 mRNA] which results in increased expression of SYP mRNA (PMID 33656867)
- [Hydroxyl Radical results in increased oxidation of dimethylselenide] which results in increased expression of SYP-AS1 mRNA (PMID 33656867)
- [[Hydroxyl Radical results in increased oxidation of dimethylselenide] which results in increased expression of TAB3-AS1 mRNA] which results in increased expression of TAB3 mRNA (PMID 33656867)
- [[Hydroxyl Radical results in increased oxidation of dimethylselenide] which results in increased expression of TAB3-AS2 mRNA] which results in increased expression of TAB3 mRNA (PMID 33656867)
- [Hydroxyl Radical results in increased oxidation of dimethylselenide] which results in increased expression of TAB3-AS1 mRNA (PMID 33656867)
- [Hydroxyl Radical results in increased oxidation of dimethylselenide] which results in increased expression of TAB3-AS2 mRNA (PMID 33656867)
- [[Hydroxyl Radical results in increased oxidation of dimethylselenide] which results in decreased expression of THY1-AS1 mRNA] which results in decreased expression of THY1 mRNA (PMID 33656867)
- [Hydroxyl Radical results in increased oxidation of dimethylselenide] which results in decreased expression of THY1-AS1 mRNA (PMID 33656867)
- [[Hydroxyl Radical results in increased oxidation of dimethylselenide] which results in decreased expression of TM4SF19-AS1 mRNA] which results in decreased expression of TM4SF19 mRNA (PMID 33656867)
- [Hydroxyl Radical results in increased oxidation of dimethylselenide] which results in decreased expression of TM4SF19-AS1 mRNA (PMID 33656867)
- [[Hydroxyl Radical results in increased oxidation of dimethylselenide] which results in increased expression of TNFRSF10A-AS1 mRNA] which results in increased expression of TNFRSF10A mRNA (PMID 33656867)
- [Hydroxyl Radical results in increased oxidation of dimethylselenide] which results in increased expression of TNFRSF10A-AS1 mRNA (PMID 33656867)
- [Hydroxyl Radical results in increased oxidation of dimethylselenide] which results in increased expression of TNRC6B-DT mRNA (PMID 33656867)
- [[Hydroxyl Radical results in increased oxidation of dimethylselenide] which results in increased expression of TTC23L-AS1 mRNA] which results in increased expression of TTC23L mRNA (PMID 33656867)
- [Hydroxyl Radical results in increased oxidation of dimethylselenide] which results in increased expression of TTC23L-AS1 mRNA (PMID 33656867)
- [[Hydroxyl Radical results in increased oxidation of dimethylselenide] which results in increased expression of UPK1A-AS1 mRNA] which results in increased expression of UPK1A mRNA (PMID 33656867)
- [Hydroxyl Radical results in increased oxidation of dimethylselenide] which results in increased expression of UPK1A-AS1 mRNA (PMID 33656867)
- [[Oxygen deficiency results in increased abundance of Hypoxanthine] affects the reaction [XDH protein affects the metabolism of Hypoxanthine]] which affects the abundance of Hydroxyl Radical (PMID 7929072)
- XDH protein results in increased abundance of Hydroxyl Radical (PMID 7929072)
- [[Hydroxyl Radical results in increased oxidation of dimethylselenide] which results in increased expression of ZNF114-AS1 mRNA] which results in increased expression of ZNF114 mRNA (PMID 33656867)
- [Hydroxyl Radical results in increased oxidation of dimethylselenide] which results in increased expression of ZNF114-AS1 mRNA (PMID 33656867)

Effects on cell and tissue processes:
- Deferoxamine inhibits the reaction [Hydroxyl Radical results in increased cell death], in Aorta, Endothelial Cells, Cells, Cultured (PMID 7929072)
- Hydroxyl Radical results in increased cell death, in Aorta, Endothelial Cells, Cells, Cultured (PMID 7929072)
- Oxygen deficiency affects the reaction [Hydroxyl Radical results in increased cell death], in Aorta, Endothelial Cells, Cells, Cultured (PMID 7929072)
- [tert-Butylhydroperoxide results in increased cellular response to tert-butyl hydroperoxide] which results in increased chemical synthesis of Hydroxyl Radical, in Hep G2 Cells (PMID 27509014)
- [[Hydroxyl Radical results in increased oxidation of dimethylselenide] which results in decreased ncRNA transcription] which results in decreased expression of ADGRE5 mRNA, in Lung, Epithelial Cells, Cell Line (PMID 33656867)
- [[Hydroxyl Radical results in increased oxidation of dimethylselenide] which results in decreased ncRNA transcription] which results in decreased expression of ADSS2 mRNA, in Lung, Epithelial Cells, Cell Line (PMID 33656867)
- [[Hydroxyl Radical results in increased oxidation of dimethylselenide] which results in decreased ncRNA transcription] which results in decreased expression of ALDH3A1 mRNA, in Lung, Epithelial Cells, Cell Line (PMID 33656867)
- [[Hydroxyl Radical results in increased oxidation of dimethylselenide] which results in decreased ncRNA transcription] which results in decreased expression of ALDOC mRNA, in Lung, Epithelial Cells, Cell Line (PMID 33656867)
- [[Hydroxyl Radical results in increased oxidation of dimethylselenide] which results in decreased ncRNA transcription] which results in decreased expression of AMPD2 mRNA, in Lung, Epithelial Cells, Cell Line (PMID 33656867)
- [[Hydroxyl Radical results in increased oxidation of dimethylselenide] which results in decreased ncRNA transcription] which results in decreased expression of ARHGDIA mRNA, in Lung, Epithelial Cells, Cell Line (PMID 33656867)
- [[Hydroxyl Radical results in increased oxidation of dimethylselenide] which results in decreased ncRNA transcription] which results in decreased expression of ATP13A2 mRNA, in Lung, Epithelial Cells, Cell Line (PMID 33656867)
- [[Hydroxyl Radical results in increased oxidation of dimethylselenide] which results in decreased ncRNA transcription] which results in decreased expression of BLTP2 mRNA, in Lung, Epithelial Cells, Cell Line (PMID 33656867)
- [[Hydroxyl Radical results in increased oxidation of dimethylselenide] which results in decreased ncRNA transcription] which results in decreased expression of BZW2 mRNA, in Lung, Epithelial Cells, Cell Line (PMID 33656867)
- [[Hydroxyl Radical results in increased oxidation of dimethylselenide] which results in decreased ncRNA transcription] which results in decreased expression of CALM1 mRNA, in Lung, Epithelial Cells, Cell Line (PMID 33656867)
- [[Hydroxyl Radical results in increased oxidation of dimethylselenide] which results in decreased ncRNA transcription] which results in decreased expression of CCDC85C mRNA, in Lung, Epithelial Cells, Cell Line (PMID 33656867)
- [[Hydroxyl Radical results in increased oxidation of dimethylselenide] which results in decreased ncRNA transcription] which results in decreased expression of CCN2 mRNA, in Lung, Epithelial Cells, Cell Line (PMID 33656867)
- [[Hydroxyl Radical results in increased oxidation of dimethylselenide] which results in decreased ncRNA transcription] which results in decreased expression of CDH2 mRNA, in Lung, Epithelial Cells, Cell Line (PMID 33656867)
- [[Hydroxyl Radical results in increased oxidation of dimethylselenide] which results in decreased ncRNA transcription] which results in decreased expression of CTSB mRNA, in Lung, Epithelial Cells, Cell Line (PMID 33656867)
- [[Hydroxyl Radical results in increased oxidation of dimethylselenide] which results in decreased ncRNA transcription] which results in decreased expression of DEPDC1 mRNA, in Lung, Epithelial Cells, Cell Line (PMID 33656867)
